nystatin biosynthesis (MetaCyc pathway)

4 reactions in ModelSEED biochemistry, ordered through shared intermediates.

1. 19 NADPH + Acetyl-CoA + 37 H+ + 15 Malonyl-CoA => 8 H2O + 19 NADP + 19 CoA + 18 CO2 + decarboxy-dehydroxy-demycosaminyl-nystatin
  unnamed reaction, rxn41422
2. NADPH + O2 + H+ + decarboxy-dehydroxy-demycosaminyl-nystatin => H2O + NADP + decarboxy-demycosaminyl-nystatin
  unnamed reaction, rxn43419
3. 3 NADPH + 3 O2 + 2 H+ + decarboxy-demycosaminyl-nystatin => 4 H2O + 3 NADP + demycosaminyl-nystatin
  unnamed reaction, rxn46889
4. demycosaminyl-nystatin + GDP-mycosamine <=> GDP + H+ + Nystatin A1
  unnamed reaction, rxn44701; dG'0 -2.4 +/- 0.6 kcal/mol (eQuilibrator)

Classes: Macrolide Antibiotic Biosynthesis; Antibiotic Biosynthesis; Secondary Metabolite Biosynthesis